Reaction: 9beta-stemod-13(17)-en-19-al + a reduced flavin + O2 = syn-Stemoden-19-oate + an oxidized flavin + H2O
Not balanced or not checked.
Compounds:
- 9beta-stemod-13(17)-en-19-al (MNXM147891; metacycM:CPD-16680), C20H30O, charge 0, SMILES C=C1CC[C@@]23C[C@@H]1C[C@@H]2CC[C@H]1[C@@](C)(C=O)CCC[C@@]13C
- a reduced flavin (MNXM728238; chebi:62787), C12H11N4O2*, charge 0, SMILES [*]N1C2=CC(C)=C(C)C=C2NC2=C1NC(=O)NC2=O
- O2 (MNXM735438; chebi:15379), O2, charge 0, SMILES O=O
- syn-Stemoden-19-oate (MNXM21947; keggC:C20208), C20H30O2, charge 0, SMILES C=C1CC[C@@]23C[C@@H]1C[C@@H]2CC[C@@H]1[C@]3(C)CCC[C@]1(C)C(=O)O
- an oxidized flavin (MNXM729100; chebi:60531), C12H8N4O2*, charge -1, SMILES [*]N1C2=CC(C)=C(C)C=C2N=C2C(=O)[N-]C(=O)N=C21
- H2O (WATER; mnx:WATER), H2O, charge 0, SMILES [H]O[H]

The same reaction in each source database:
- MetaCyc: 9beta-stemod-13(17)-en-19-al + a reduced [NADPH-hemoprotein reductase] + dioxygen => 9beta-stemod-13(17)-en-19-oate + an oxidized [NADPH-hemoprotein reductase] + H2O

Names: syn-stemod-13(17)-en-19-al monooxygenase

Source identifiers: MetaCyc RXN-15440
MetaNetX MNXR119364
